REG1B
Organism: Homo sapiens
Identifier: P48304
Protein name: Lithostathine-1-beta

Regulation collected from pathway and interaction resources:
1. Binding partners, no direction known: BAG6 [HPRD, Lit-BM-17, SPIKE; PMID 16169070, 21900206, 16713569]

Intercellular roles and location: ecm, extracellular, secreted